Organism: Homo sapiens

Regulation collected from pathway and interaction resources:
- SMAD4 (SMAD family member 4) induces transcription of [this gene product] [ExTRI, NTNU.Curated; PMID 20237276]
- YY1 (Transcriptional repressor protein YY1) induces transcription of [this gene product] [ExTRI, NTNU.Curated; PMID 20237276]
- Binding partners, no direction known: STX1A [BioGRID, HINT, HPRD; PMID 11960023, 9698305, 11017172]

Intercellular roles and location: cell surface, cell surface ligand, extracellular, plasma membrane, receptor, transmembrane, transporter

Target: SLC6A1
Identifier: P30531
Protein name: Sodium- and chloride-dependent GABA transporter 1